Reaction: (R)-p-Nitro-2-bromo-1-phenylethanol <-> Hydrobromic acid + p-Nitrostyrene oxide (SABIO-RK)

Agrobacterium tumefaciens: In C-halide compounds (EC 3.8.1), hheC (Q93D82). Source: Kinetic mechanism and enantioselectivity of halohydrin dehalogenase from Agrobacterium radiobacter (PMID 12731879).
  Hydrobromic acid + p-Nitrostyrene oxide => (R)-p-Nitro-2-bromo-1-phenylethanol; rate law Product inhibition; recombinant; pH 8, 30 °C; Ki((R)-p-Nitro-2-bromo-1-phenylethanol) 1e-05 M
  (R)-p-Nitro-2-bromo-1-phenylethanol => p-Nitrostyrene oxide + Hydrobromic acid; rate law Sequential ordered Uni Bi; recombinant; pH 8, 30 °C; Ki(Hydrobromic acid) 0.001 M, kcat 22 ± 1 s^-1, concentration((R)-p-Nitro-2-bromo-1-phenylethanol) 7e-06 to 0.0001 M, Ki(p-Nitrostyrene oxide) 0.0013 M, concentration(Hydrobromic acid) 0 to 0.003 M, Km((R)-p-Nitro-2-bromo-1-phenylethanol) 9e-06 ± 3e-06 M
  (R)-p-Nitro-2-bromo-1-phenylethanol => Hydrobromic acid + p-Nitrostyrene oxide; rate law Michaelis-Menten; recombinant; pH 8, 30 °C; Km((R)-p-Nitro-2-bromo-1-phenylethanol) 9e-06 ± 3e-06 M, kcat/Km((R)-p-Nitro-2-bromo-1-phenylethanol) 2.5e+06 M^-1 s^-1, kcat 22 ± 1 s^-1
Agrobacterium tumefaciens: In C-halide compounds (EC 3.8.1), hheC (Q93D82). Source: Improved Catalytic Properties of Halohydrin Dehalogenase by Modification of the Halide-Binding Site (PMID 15850394).
  (R)-p-Nitro-2-bromo-1-phenylethanol => p-Nitrostyrene oxide + Hydrobromic acid
  (R)-p-Nitro-2-bromo-1-phenylethanol => Hydrobromic acid + p-Nitrostyrene oxide
  (R)-p-Nitro-2-bromo-1-phenylethanol => Hydrobromic acid + p-Nitrostyrene oxide; rate law Michaelis-Menten; recombinant; kcat/Km((R)-p-Nitro-2-bromo-1-phenylethanol) 2.4e+06 M^-1 s^-1, kcat 22 ± 1 s^-1, Km((R)-p-Nitro-2-bromo-1-phenylethanol) 9e-06 ± 3e-06 M